microRNA: hsa-miR-5001-3p
Species: Homo sapiens
Database: miRTarBase
Content: experimentally tested microRNA to target interactions; genes are those of the organism named

Weak evidence from HITS-CLIP, PMID 19536157 (21):
- TBC1D13 (TBC1 domain family member 13)
- DGAT1 (diacylglycerol O-acyltransferase 1)
- ASB7 (ankyrin repeat and SOCS box containing 7)
- CABP4 (calcium binding protein 4)
- DGCR6L (DiGeorge syndrome critical region gene 6 like)
- ACOT2 (acyl-CoA thioesterase 2)
- IDH2 (isocitrate dehydrogenase (NADP(+)) 2)
- WWP1 (WW domain containing E3 ubiquitin protein ligase 1)
- RNF19B (ring finger protein 19B)
- TMEM132E-DT (TMEM132E divergent transcript)
- KCNJ9 (potassium inwardly rectifying channel subfamily J member 9)
- SNRPD1 (small nuclear ribonucleoprotein D1 polypeptide)
- NXPH3 (neurexophilin 3)
- AGPAT4 (1-acylglycerol-3-phosphate O-acyltransferase 4)
- STUM (stum, mechanosensory transduction mediator homolog)
- GYG2 (glycogenin 2)
- ANKRD18A (ankyrin repeat domain 18A)
- EPB41 (erythrocyte membrane protein band 4.1)
- METTL15 (methyltransferase 15, mitochondrial 12S rRNA N4-cytidine)
- TGFA (transforming growth factor alpha)
- GJB1 (gap junction protein beta 1)

Weak evidence from HITS-CLIP, PMID 23313552 (16):
- FAM151B (family with sequence similarity 151 member B)
- C14orf119 (chromosome 14 open reading frame 119)
- IGF1R (insulin like growth factor 1 receptor)
- LINC00598 (long independently transcribed non-coding RNA 598)
- MOG (myelin oligodendrocyte glycoprotein)
- PARD3 (par-3 family cell polarity regulator)
- PSMB9 (proteasome 20S subunit beta 9)
- EFCAB14 (EF-hand calcium binding domain 14)
- ANKS4B (ankyrin repeat and sterile alpha motif domain containing 4B)
- ZNF573 (zinc finger protein 573)
- FITM2 (fat storage inducing transmembrane protein 2)
- NKD1 (NKD inhibitor of Wnt signaling pathway 1)
- GATAD1 (GATA zinc finger domain containing 1)
- SLC25A33 (solute carrier family 25 member 33)
- GPRIN3 (GPRIN family member 3)
- CPS1 (carbamoyl-phosphate synthase 1)

Weak evidence from HITS-CLIP, PMID 23824327 (118):
- ABCB5 (ATP binding cassette subfamily B member 5)
- ADAT1 (adenosine deaminase tRNA specific 1)
- ADO (2-aminoethanethiol dioxygenase)
- AGMO (alkylglycerol monooxygenase)
- ALDH6A1 (aldehyde dehydrogenase 6 family member A1)
- ALDOA (aldolase, fructose-bisphosphate A)
- APOH (apolipoprotein H)
- ARHGAP29 (Rho GTPase activating protein 29)
- ARL10 (ARF like GTPase 10)
- ARSL (arylsulfatase L)
- ATAD3C (ATPase family AAA domain containing 3C)
- ATG14 (autophagy related 14)
- BARHL2 (BarH like homeobox 2)
- BHMT2 (betaine--homocysteine S-methyltransferase 2)
- BPNT1 (3'(2'), 5'-bisphosphate nucleotidase 1)
- BPTF (bromodomain PHD finger transcription factor)
- C20orf144 (chromosome 20 open reading frame 144)
- CCDC149 (coiled-coil domain containing 149)
- CISD3 (CDGSH iron sulfur domain 3)
- COMMD9 (COMM domain containing 9)
- DCAF10 (DDB1 and CUL4 associated factor 10)
- DFFA (DNA fragmentation factor subunit alpha)
- DIO2 (iodothyronine deiodinase 2)
- DTWD2 (DTW motif tRNA-uridine aminocarboxypropyltransferase 2)
- E2F2 (E2F transcription factor 2)
- ENSA (endosulfine alpha)
- ERGIC1 (endoplasmic reticulum-golgi intermediate compartment 1)
- ERVMER34-1 (endogenous retrovirus group MER34 member 1, envelope)
- FAM229B (family with sequence similarity 229 member B)
- FBXW8 (F-box and WD repeat domain containing 8)
- GARIN1A (golgi associated RAB2 interactor 1A)
- GATA6 (GATA binding protein 6)
- GJD3 (gap junction protein delta 3)
- GNB4 (G protein subunit beta 4)
- GPR155 (G protein-coupled receptor 155)
- GPR45 (G protein-coupled receptor 45)
- GRK3 (G protein-coupled receptor kinase 3)
- GSTM3 (glutathione S-transferase mu 3)
- HPSE (heparanase)
- HSPA4L (heat shock protein family A (Hsp70) member 4 like)
- HSPE1-MOB4 (HSPE1-MOB4 readthrough)
- IGLON5 (IgLON family member 5)
- IL17RA (interleukin 17 receptor A)
- INO80 (INO80 complex ATPase subunit)
- KPNA5 (karyopherin subunit alpha 5)
- KRABD2 (KRAB domain containing 2)
- LEMD2 (LEM domain nuclear envelope protein 2)
- LENG9 (leukocyte receptor cluster member 9)
- LINC02902 (long independently transcribed non-coding RNA 2902)
- LRIG2 (leucine rich repeats and immunoglobulin like domains 2)
- MAP3K2 (mitogen-activated protein kinase kinase kinase 2)
- MAP3K9 (mitogen-activated protein kinase kinase kinase 9)
- MDGA1 (MAM domain containing glycosylphosphatidylinositol anchor 1)
- MFAP5 (microfibril associated protein 5)
- MGAT5 (alpha-1,6-mannosylglycoprotein 6-beta-N-acetylglucosaminyltransferase)
- MIPOL1 (mirror-image polydactyly 1)
- MMAB (metabolism of cobalamin associated B)
- MOB4 (MOB family member 4, phocein)
- MON1B (MON1 vesicular trafficking associated B)
- MSANTD4 (Myb/SANT DNA binding domain containing 4 with coiled-coils)
- MTA3 (metastasis associated 1 family member 3)
- MTO1 (mitochondrial tRNA translation optimization 1)
- MYOZ3 (myozenin 3)
- NARS1 (asparaginyl-tRNA synthetase 1)
- NDUFA9 (NADH:ubiquinone oxidoreductase subunit A9)
- NDUFV3 (NADH:ubiquinone oxidoreductase subunit V3)
- NFIC (nuclear factor I C)
- NFKBID (NFKB inhibitor delta)
- NKX2-3 (NK2 homeobox 3)
- NQO2 (N-ribosyldihydronicotinamide:quinone dehydrogenase 2)
- ONECUT3 (one cut homeobox 3)
- ORAI2 (ORAI calcium release-activated calcium modulator 2)
- ORC6 (origin recognition complex subunit 6)
- OXA1L (OXA1L mitochondrial inner membrane insertase)
- PCDHA6 (protocadherin alpha 6)
- PITPNM3 (PITPNM family member 3)
- PLEKHM3 (pleckstrin homology domain containing M3)
- PNMA8A (PNMA family member 8A)
- POFUT4 (protein O-fucosyltransferase 4)
- POLA2 (DNA polymerase alpha 2, accessory subunit)
- PRPF4 (pre-mRNA splicing tri-snRNP complex factor PRPF4)
- PRR11 (proline rich 11)
- RACGAP1 (Rac GTPase activating protein 1)
- RDH13 (retinol dehydrogenase 13)
- RRP36 (ribosomal RNA processing 36)
- SHE (Src homology 2 domain containing E)
- SKAP2 (src kinase associated phosphoprotein 2)
- SLC16A9 (solute carrier family 16 member 9)
- SLC23A3 (solute carrier family 23 member 3)
- SLC35B1 (solute carrier family 35 member B1)
- SLFN13 (schlafen family member 13)
- SP2 (Sp2 transcription factor)
- SPN (sialophorin)
- SRARP (steroid receptor associated and regulated protein)
- STK25 (serine/threonine kinase 25)
- SVOP (SV2 related protein)
- TAOK1 (TAO kinase 1)
- TEX9 (testis expressed 9)
- TIMELESS (timeless circadian regulator)
- TMEM168 (transmembrane protein 168)
- TNFRSF13C (TNF receptor superfamily member 13C)
- TTLL12 (tubulin tyrosine ligase like 12)
- TXNL1 (thioredoxin like 1)
- UBXN7 (UBX domain protein 7)
- UGGT1 (UDP-glucose glycoprotein glucosyltransferase 1)
- USP14 (ubiquitin specific peptidase 14)
- USP49 (ubiquitin specific peptidase 49)
- VASH1 (vasohibin 1)
- VEZT (vezatin, adherens junctions transmembrane protein)
- WDR12 (WD repeat domain 12)
- WWC1 (WW and C2 domain containing 1)
- XKR4 (XK related 4)
- ZKSCAN1 (zinc finger with KRAB and SCAN domains 1)
- ZNF333 (zinc finger protein 333)
- ZNF439 (zinc finger protein 439)
- ZNF517 (zinc finger protein 517)
- ZNF621 (zinc finger protein 621)
- ZNF8 (zinc finger protein 8)

Weak evidence from HITS-CLIP, PMID 24906430 (2):
CRISPLD2, LIMS1

Weak evidence from HITS-CLIP, PMID 27418678 (1):
- GEMIN6 (gem nuclear organelle associated protein 6)

Weak evidence from HITS-CLIP, PMID 28735896 (1):
NRG2

Weak evidence from PAR-CLIP, PMID 21572407 (6):
- C3 (complement C3)
- TBCCD1 (TBCC domain containing 1)
- RGS17 (regulator of G protein signaling 17)
- BOC (BOC cell adhesion associated, oncogene regulated)
- YTHDC1 (YTH N6-methyladenosine RNA binding protein C1)
- C19orf47 (chromosome 19 open reading frame 47)

Weak evidence from PAR-CLIP, PMID 22012620 (4):
C1orf56, PDCL, PRMT7, SYNGR1

Weak evidence from PAR-CLIP, PMID 22100165 (1):
- SLC7A14 (solute carrier family 7 member 14)

Weak evidence from PAR-CLIP, PMID 22291592 (1):
ZNF416

Weak evidence from PAR-CLIP, PMID 23592263 (2):
- EDN1 (endothelin 1)
- UNC119B (unc-119 lipid binding chaperone B)

Weak evidence from PAR-CLIP, PMID 23708386 (1):
- TOGARAM2 (TOG array regulator of axonemal microtubules 2)

Weak evidence from PAR-CLIP, PMID 26701625 (3):
- MBD3 (methyl-CpG binding domain protein 3)
- FBRS (fibrosin)
- SZRD1 (SUZ RNA binding domain containing 1)

Weak evidence from PAR-CLIP, PMID 27292025 (11):
NUP42 KIAA0408 SDHAF1 ITGA2 ABCG8 TIRAP ERCC6L2 ZNF317 DNASE2 ETFDH STK32A
